Causal activity model. Organism: Danio rerio.

1. activity of rps24 [mutant phenotype: PMID 40054062]
   is causally upstream of or within nucleate erythrocyte development [mutant phenotype: PMID 40054062]
2. activity of sat1b [mutant phenotype: PMID 40054062]
   is causally upstream of or within nucleate erythrocyte development [mutant phenotype: PMID 40054062]

Gene products: rps24, sat1b

Model: Nucleate erythrocyte development enabled by rps24 and sat1b Drer